2-amino-9H-pyrido(2,3-b)indole
Mus musculus, Comparative Toxicogenomics Database, MeSH C017822

Interactions in context:
- POR gene mutant form results in decreased metabolism of and results in increased susceptibility to 2-amino-9H-pyrido(2,3-b)indole (PMID 26583703)
